# cel-let-7-5p

Organism: Caenorhabditis elegans
Source: miRTarBase
Content: experimentally tested microRNA to target interactions; genes are those of the organism named

Repressed targets with strong evidence (8):
- daf-12 (Nuclear hormone receptor HR3;Nuclear hormone receptor family member daf-12): GFP reporter assay, LacZ reporter assay, Reporter assay;Other (site GAUUCAUGCAGCCUAGCCCCUACCUC, AAUAUGCAACACCACACCUC); GFP reporter assay, LacZ reporter assay, Other, Reporter assay;Other, HITS-CLIP; PMID 15737928, 24857550
- hbl-1 (C2H2-type domain-containing protein;Hunchback-like protein): GFP reporter assay; GFP reporter assay, Immunocytochemistry; GFP reporter assay, Immunocytochemistry, Other, HITS-CLIP; PMID 12737800, 12737799, 19342589, 24857550
- let-526 (ARID domain-containing protein): GFP reporter assay, LacZ reporter assay (site AACUCGUGAGCUCAUUUGCCUC, UUAUAUCAUUUCUAAUCAUACCUC); PMID 15737928
- let-60 (Ras protein let-60): GFP reporter assay, LacZ reporter assay, Reporter assay;Other; PMID 15766527
- ncl-1 (B box-type domain-containing protein;B-box type zinc finger protein ncl-1;RING-type E3 ubiquitin transferase): GFP reporter assay, Immunoblot, qRT-PCR, Western blot (site GUGAAUAGAAUUUUCUACUUCU, GUGAAUAGAAUUUUCUGUUUCU); PMID 26492166
- pha-4 (Defective pharyngeal development protein 4): GFP reporter assay, LacZ reporter assay, Reporter assay;Other (site AACCGGCGUGCUUGUGUCACCUCA, AAUUGAUUUUUAUUCCUC); PMID 15737928
- die-1 (C2H2-type domain-containing protein): GFP reporter assay, LacZ reporter assay, Reporter assay;Other (site AGCUAGAUUUGGUCCACUACCUCA, AAUUAGGUUAUUUUAUACCUC); PMID 15737928
- lin-41 (Protein lin-41): GFP reporter assay, Reporter assay;Other (site UUAUACAACCGUUCUACACUCA, UUAUACAACCAUUCUGCCUC); LacZ reporter assay (site UUAUACAACCGUUCUACACUCA, UUAUACAACCAUUCUGCCUC); GFP reporter assay, LacZ reporter assay (site UUAUACAACCAUUCUGCCUC, UUAUACAACCGUUCUACACUCA); GFP reporter assay; GFP reporter assay, LacZ reporter assay, Other, Reporter assay;Other, HITS-CLIP; PMID 10706289, 14729570, 10882102, 23599497, 24857550, 14697198

Tested and not found to be a functional target (1):
- lin-14 (Protein lin-14): GFP reporter assay; PMID 10706289
